Pathway figure: Positioning Bacillus subtilis as terpenoid cell factory
Paper: Positioning Bacillus subtilis as terpenoid cell factory. H. Pramastya, et al. J Appl Microbiol. 2021 Jun;130(6):1839-1856. PMC8247319, F2

Caption: A systematic approach for optimum metabolic engineering of Bacillus subtilis. The traditional approach involves fragment optimization including manipulation of genetic expression cassettes or protein engineering enzymes of the pathway (innermost frame). Selection of promoter and RBS would be required at this step. Protein engineering assists obtaining enzymes with desired catalytic activities (middle frame). Taking further, optimization might involve the flux tuning and manipulation on proximal biochemical process including co‐factor supply. In a comprehensive optimization process, the multilayer Omics analysis is required by combining information from genomics, transcriptomic, proteomics and metabolomics data (outmost frame). [Colour figure can be viewed at wileyonlinelibrary.com]
